MIBiG BGC0002606: ochratoxin A

Organism: Aspergillus niger (NCBI taxon 5061)
Biosynthetic class: NRPS, Type I; PKS
Locus: MG701892.1, positions 1-21662
Annotation: completeness unknown, quality questionable.

Compounds
- ochratoxin A: SMILES C[C@@H]1CC2=C(C=C(C(=C2C(=O)O1)O)C(=O)N[C@@H](CC3=CC=CC=C3)C(=O)O)Cl; database ids npatlas:NPA016066

Genes, in cluster order
- AUS29486.1 (497 aa, - strand): halogenase. predicted role: biosynthetic, additional; domains Trp_halogenase
- AUS29487.1 (221 aa, - strand): bZIP transcription factor
- AUS29488.1 (509 aa, + strand): cytochrome P450 monooxygenase. predicted role: biosynthetic, additional; domains p450
- AUS29489.1 (1880 aa, + strand): non-ribosomal peptide synthetase. predicted role: biosynthetic; domain order AMP-binding - PCP - Condensation_DCL - AMP-binding
- AUS29490.1 (2518 aa, + strand): polyketide synthase. predicted role: biosynthetic; domain order PKS_KS(Iterative-KS) - PKS_AT - PKS_DH - cMT - PKS_ER - PKS_KR

References: PMID 29324288